Curated chemical-gene interactions, Comparative Toxicogenomics Database
Organism: Rattus norvegicus

The compound results in decreased activity of protein:
- Maoa, Maob (PMID 8744988)

Compound: tribulin (MeSH C039776)
